Reaction: S-adenosyl-L-homocysteine (MNXM1102167) + tRNA containing N1-methylguanine (MNXM6426) = S-adenosyl-L-methionine (MNXM1363767) + tRNA (MNXM91319)
Not balanced or not checked.
Compounds:
- S-adenosyl-L-homocysteine (MNXM1102167; chebi:57856), C14H20N6O5S, charge 0, SMILES NC1=NC=NC2=C1N=CN2[C@@H]1O[C@H](CSCC[C@H]([NH3+])C(=O)[O-])[C@@H](O)[C@H]1O
- tRNA containing N1-methylguanine (MNXM6426; keggC:C04157), C21H32N5O20P3*2, charge 0, SMILES [*][C@@H]1O[C@H](COP(=O)(O)O[C@H]2[C@@H](O)[C@H](N3C=NC4=C3N=C(N)N(C)C4=O)O[C@@H]2COP(=O)(O)O[C@H]2[C@@H](O)[C@H]([*])O[C@@H]2COP(=O)(O)O)[C@@H](O)[C@H]1O
- S-adenosyl-L-methionine (MNXM1363767; chebi:59789), C15H23N6O5S, charge 1, SMILES C[S+](CC[C@H]([NH3+])C(=O)[O-])C[C@H]1O[C@@H](N2C=NC3=C2N=CN=C3N)[C@H](O)[C@@H]1O
- tRNA (MNXM91319; keggC:C00066), C15H25O16P2*3, charge 0, SMILES [*][C@@H]1O[C@H](COP(=O)(O)O[C@H]2[C@@H](O)[C@H]([*])O[C@@H]2COP(=O)(O)O[C@H]2[C@@H](O)[C@H]([*])O[C@@H]2CO)[C@@H](O)[C@H]1O

The same reaction in each source database:
- ModelSEED: S-Adenosyl-L-methionine + tRNA = S-Adenosyl-homocysteine + tRNA containing N1-methylguanine

Names: S-Adenosyl-L-methionine:tRNA (guanine-N1-)-methyltransferase
EC numbers: 2.1.1.31 (Transferred entry: 2.1.1.221 and 2.1.1.228)
Source identifiers: ModelSEED rxn05864
MetaNetX MNXR197303
